Curated chemical-gene interactions, Comparative Toxicogenomics Database
Organism: Mus musculus

Interactions in context:
- HSD17B12 protein results in increased chemical synthesis of the compound (PMID 17641292)
- 1,4-bis(2-(3,5-dichloropyridyloxy))benzene inhibits the reaction [the compound binds to and results in decreased activity of NR1I3 protein] (PMID 18832183)
- the compound binds to and results in decreased activity of NR1I3 protein (PMID 18832183)
- arsenite inhibits the reaction [the compound binds to and results in decreased activity of NR1I3 protein] (PMID 18832183)
- bisphenol A inhibits the reaction [the compound binds to and results in decreased activity of NR1I3 protein] (PMID 18832183)
- butyl phosphorotrithioate inhibits the reaction [the compound binds to and results in decreased activity of NR1I3 protein] (PMID 18832183)
- Chlorpyrifos inhibits the reaction [the compound binds to and results in decreased activity of NR1I3 protein] (PMID 18832183)
- Corticosterone inhibits the reaction [the compound binds to and results in decreased activity of NR1I3 protein] (PMID 18832183)
- cypermethrin inhibits the reaction [the compound binds to and results in decreased activity of NR1I3 protein] (PMID 18832183)
- Diethylhexyl Phthalate inhibits the reaction [the compound binds to and results in decreased activity of NR1I3 protein] (PMID 18832183)
- enilconazole inhibits the reaction [the compound binds to and results in decreased activity of NR1I3 protein] (PMID 18832183)
- Methoxychlor inhibits the reaction [the compound binds to and results in decreased activity of NR1I3 protein] (PMID 18832183)
- mono-(2-ethylhexyl)phthalate inhibits the reaction [the compound binds to and results in decreased activity of NR1I3 protein] (PMID 18832183)
- nonylphenol inhibits the reaction [the compound binds to and results in decreased activity of NR1I3 protein] (PMID 18832183)
- Parathion inhibits the reaction [the compound binds to and results in decreased activity of NR1I3 protein] (PMID 18832183)

Compound: Androstane-3,17-diol (MeSH D015113)
